# hsa-miR-301a-5p
Organism: Homo sapiens
Identifier: MIMAT0022696

Regulation collected from pathway and interaction resources:
1. ETS1 (Protein C-ets-1) represses transcription of hsa-miR-301a-5p [TransmiR; PMID 24080728]
2. HIF1A (Hypoxia-inducible factor 1-alpha) induces transcription of hsa-miR-301a-5p [TransmiR; PMID 26460070]
3. IL6 (Interleukin-6) represses transcription of hsa-miR-301a-5p [TransmiR; PMID 20146264]
4. NFKB1 (Nuclear factor NF-kappa-B p105 subunit) induces transcription of hsa-miR-301a-5p [TransmiR; PMID 21113131]
5. POU5F1 (POU domain, class 5, transcription factor 1) induces transcription of hsa-miR-301a-5p [TransmiR; PMID 24960162]
6. PPARA (Peroxisome proliferator-activated receptor alpha) induces transcription of hsa-miR-301a-5p [TransmiR; PMID 26460070]
7. SOX2 (Transcription factor SOX-2) represses transcription of hsa-miR-301a-5p [TransmiR; PMID 25156079]